Manipulation of the mTORC1 signaling pathway can promote lifespan extension and healthy aging
Targeting tissue-specific metabolic signaling pathways in aging: the promise and limitations. Fang Hu, et al. Protein Cell. 2014 Jan;5(1):21-35. PMC3938851, F2

Manipulation of the mTORC1 signaling pathway can promote lifespan extension and healthy aging. As a central energy sensor, the mTORC1 signaling pathway is regulated by various upstream signals such as nutrients, growth factor signaling, and caloric restriction (CR), leading to altered Endoplasmic reticulum (ER) and mitochondrial function and autophagic activity, which play critical roles in aging

Candidate Mus musculus genes, from OCR of the figure and alias matching: oh, Deptor, Mtor
